MNXR122082: RXN-7897.c

Reaction: 8',10-diapocarotene-8',10-dial (MNXM10152) + beta-ionone (MNXM5073) = O2 (MNXM735438) + all-trans-8'-apo-beta-carotenal (MNXM736197)
Mass and charge balanced.
Compounds:
- 8',10-diapocarotene-8',10-dial (MNXM10152; metacycM:CPD-7207), C17H20O2, charge 0, SMILES C/C(C=O)=C\C=C\C(C)=C\C=C\C=C(C)\C=C\C=O
- beta-ionone (MNXM5073; chebi:32325), C13H20O, charge 0, SMILES CC(=O)/C=C/C1=C(C)CCCC1(C)C
- O2 (MNXM735438; chebi:15379), O2, charge 0, SMILES O=O
- all-trans-8'-apo-beta-carotenal (MNXM736197; chebi:53154), C30H40O, charge 0, SMILES CC1=C(/C=C/C(C)=C/C=C/C(C)=C/C=C/C=C(C)/C=C/C=C(\C)C=O)C(C)(C)CCC1
EC numbers: 1.13.11.71 (carotenoid-9',10'-cleaving dioxygenase); 1.14.99.-

The same reaction in each source database:
- MetaCyc RXN-7897: 8'-apo-beta-carotenal + dioxygen => beta-ionone + 8',10-diapocarotene-8',10-dial
- ModelSEED rxn24505 (RXN-7897.c): O2 + all-trans-8'-Apo-beta-carotenal = beta-Ionone + (2E,4E,6E,8E,10E,12E)-2,6,11-trimethyltetradeca-2,4,6,8,10,12-hexaenedial
